Merbromin
Homo sapiens, Comparative Toxicogenomics Database, MeSH D008622

Merbromin results in decreased activity of protein:
- CA2 (PMID 16858005)

Interactions in context:
- Merbromin inhibits the reaction [GSTA3 protein results in increased metabolism of 1-chloro-2,4-dinitrobenzene-glutathione conjugate] (PMID 23769903)
- Merbromin inhibits the reaction [GSTP1 protein results in increased metabolism of 1-chloro-2,4-dinitrobenzene-glutathione conjugate] (PMID 23769903)
